mechanism of acetaminophen activity and toxicity
Signed pathway graph from BioCarta. Organism: Homo sapiens.

tylenol (tn) activates or gives rise to (+) NAPQI
tylenol (tn) inhibits (-) prostaglandin
tylenol (tn) suppresses (-) prostaglandin biosynthetic process (process)
Arachidonate activates or gives rise to (+) prostaglandin
Arachidonate promotes (+) prostaglandin biosynthetic process (process)
COX2 promotes (+) prostaglandin biosynthetic process (process)
COX3 promotes (+) prostaglandin biosynthetic process (process)
acetaminophen/CAR is a complex of NR1I3, tylenol (tn)
acetaminophen/CAR activates transcription of (+) CYP2E1; CYP1A2; CYP3A
CYP3A activates or gives rise to (+) NAPQI
CYP1A2 activates or gives rise to (+) NAPQI
CYP2E1 activates or gives rise to (+) NAPQI
PTGS1 activates or gives rise to (+) prostaglandin
prostaglandin promotes (+) inflammatory response (process); platelet activation (process); prostaglandin biosynthetic process (process); fever (process)

Genes (7): COX2, COX3, CYP1A2, CYP2E1, CYP3A4, NR1I3, PTGS1